# Sirpa
Organism: Mus musculus
Protein name: Tyrosine-protein phosphatase non-receptor type substrate 1

Receptors in cell-cell communication lists:
Cd47 (Leukocyte surface antigen CD47): listed by Baccin 2020, ConnectomeDB2025, LIANA mouse consensus; membrane ligand; curators' verdict: correct; PMID 10572074, 19144521